A KEGG ortholog group

[Pathways]
* Calcium signaling pathway (map04020)
* Lysosome (map04142)

[Functional classification]
* KEGG Orthology (KO) > Brite Hierarchies > Protein families: signaling and cellular processes > Ion channels
* Ion channels > Voltage-gated cation channels > Calcium channel, two-pore (TPC)

The ortholog described above: two pore calcium channel protein 1
KEGG ortholog K16896
Symbol: TPCN1

[Genes in model organisms]
* Homo sapiens (human): TPCN1
* Mus musculus (house mouse): Tpcn1
* Rattus norvegicus (rat): Tpcn1
* Danio rerio (zebrafish): tpcn1

[Cross-references]
* GO: 0005245 0072345
* TC: 1.A.1.11.22 1.A.1.11.25

[References]
* Wang X et al. TPC proteins are phosphoinositide- activated sodium-selective ion channels in endosomes and lysosomes. Cell 151:372-83 (2012) doi:10.1016/j.cell.2012.08.036
